Equation: 4-coumaroyl-CoA + malonyl-CoA + H(+) = (4-coumaroyl)acetyl-CoA + CO2 + CoA
Left side:
- 4-coumaroyl-CoA [4-coumaroyl-CoA(4−)]: CHEBI:57355; formula C30H38N7O18P3S, charge -4; SMILES CC(C)(COP(=O)([O-])OP(=O)([O-])OC[C@H]1O[C@@H](n2cnc3c(N)ncnc32)[C@H](O)[C@@H]1OP(=O)([O-])[O-])[C@@H](O)C(=O)NCCC(=O)NCCSC(=O)C=Cc1ccc(O)cc1
- malonyl-CoA [malonyl-CoA(5−)]: CHEBI:57384; formula C24H33N7O19P3S, charge -5; SMILES CC(C)(COP(=O)([O-])OP(=O)([O-])OC[C@H]1O[C@@H](n2cnc3c(N)ncnc32)[C@H](O)[C@@H]1OP(=O)([O-])[O-])[C@@H](O)C(=O)NCCC(=O)NCCSC(=O)CC(=O)[O-]
- H(+) [hydron]: CHEBI:15378; formula H, charge 1; SMILES [H+]
Right side:
- (4-coumaroyl)acetyl-CoA [(4-coumaroyl)acetyl-CoA(4−)]: CHEBI:71211; formula C32H40N7O19P3S, charge -4; SMILES CC(C)(COP(=O)([O-])OP(=O)([O-])OC[C@H]1O[C@@H](n2cnc3c(N)ncnc32)[C@H](O)[C@@H]1OP(=O)([O-])[O-])[C@@H](O)C(=O)NCCC(=O)NCCSC(=O)CC(=O)C=Cc1ccc(O)cc1
- CO2 [carbon dioxide]: CHEBI:16526; formula CO2, charge 0; SMILES O=C=O
- CoA [coenzyme A(4−)]: CHEBI:57287; formula C21H32N7O16P3S, charge -4; SMILES CC(C)(COP(=O)([O-])OP(=O)([O-])OC[C@H]1O[C@@H](n2cnc3c(N)ncnc32)[C@H](O)[C@@H]1OP(=O)([O-])[O-])[C@@H](O)C(=O)NCCC(=O)NCCS
Reaction SMILES (left to right): CC(C)(COP(=O)([O-])OP(=O)([O-])OC[C@H]1O[C@@H](N2C=NC3=C2N=CN=C3N)[C@H](O)[C@@H]1OP(=O)([O-])[O-])[C@@H](O)C(=O)NCCC(=O)NCCSC(=O)C=CC1=CC=C(O)C=C1.CC(C)(COP(=O)([O-])OP(=O)([O-])OC[C@H]1O[C@@H](N2C=NC3=C2N=CN=C3N)[C@H](O)[C@@H]1OP(=O)([O-])[O-])[C@@H](O)C(=O)NCCC(=O)NCCSC(=O)CC(=O)[O-].[H+]>>CC(C)(COP(=O)([O-])OP(=O)([O-])OC[C@H]1O[C@@H](N2C=NC3=C2N=CN=C3N)[C@H](O)[C@@H]1OP(=O)([O-])[O-])[C@@H](O)C(=O)NCCC(=O)NCCSC(=O)CC(=O)C=CC1=CC=C(O)C=C1.O=C=O.CC(C)(COP(=O)([O-])OP(=O)([O-])OC[C@H]1O[C@@H](N2C=NC3=C2N=CN=C3N)[C@H](O)[C@@H]1OP(=O)([O-])[O-])[C@@H](O)C(=O)NCCC(=O)NCCS
Status: approved, chemically balanced.

Enzymes curated in Swiss-Prot (1 proteins, 1 organisms):
- Curcuma longa (Turmeric) (Curcuma domestica): DCS (C0SVZ5; experimental; PMID:19258320)

Literature: PMID:19258320

Enzyme classification: EC 2.3.1.218, phenylpropanoylacetyl-CoA synthase
Cross-references: MetaCyc RXN-11220; KEGG R08806
Rhea entry RHEA:35115.
